# malate-CoA ligase subunit alpha
KEGG ortholog K08692
Symbol: mtkB
EC: 6.2.1.9

## Reactions catalysed
ATP + (S)-Malate + CoA <=> ADP + Orthophosphate + L-Malyl-CoA (R01256)

## Pathways
Glyoxylate and dicarboxylate metabolism (map00630)
Methane metabolism (map00680)
Metabolic pathways (map01100)
Microbial metabolism in diverse environments (map01120)
Carbon metabolism (map01200)

## Modules
Formaldehyde assimilation, serine pathway (M00346)

## Functional classification
Enzymes > 6. Ligases > 6.2  Forming carbon-sulfur bonds > 6.2.1  Acid-thiol ligases > 6.2.1.9  malate---CoA ligase

## Cross-references
GO: 0050074

## References
Chistoserdova LV and Lidstrom ME. Genetics of the serine cycle in Methylobacterium extorquens AM1: identification, sequence, and mutation of three new genes involved in C1 assimilation, orf4, mtkA, and mtkB. J Bacteriol 176:7398-404 (1994) PMID:7961516
